Pathway: IMP biosynthesis via de novo pathway
Organism: Rhodopirellula baltica (strain DSM 10527 / NCIMB 13988 / SH1)

Class: Purine metabolism

Sub-pathway: 5-amino-1-(5-phospho-D-ribosyl)imidazole from N(2)-formyl-N(1)-(5-phospho-D-ribosyl)glycinamide
Step 2 of 2: Phosphoribosylformylglycinamidine cyclo-ligase, gene purM (RB12745), UniProt Q7UI59, EC 6.3.3.1
  2-formamido-N(1)-(5-O-phospho-beta-D-ribosyl)acetamidine + ATP = 5-amino-1-(5-phospho-beta-D-ribosyl)imidazole + ADP + phosphate + H(+) [RHEA:23032]
  Location: Cytoplasm
  Evidence for the pathway: by sequence model

Sub-pathway: 5-amino-1-(5-phospho-D-ribosyl)imidazole-4-carboxamide from 5-amino-1-(5-phospho-D-ribosyl)imidazole-4-carboxylate
Step 1 of 2: Phosphoribosylaminoimidazole-succinocarboxamide synthase, gene purC (RB12194), UniProt Q7UJ19, EC 6.3.2.6
  5-amino-1-(5-phospho-D-ribosyl)imidazole-4-carboxylate + L-aspartate + ATP = (2S)-2-[5-amino-1-(5-phospho-beta-D-ribosyl)imidazole-4-carboxamido]succinate + ADP + phosphate + 2 H(+) [RHEA:22628]
  Evidence for the pathway: by sequence model

Sub-pathway: 5-formamido-1-(5-phospho-D-ribosyl)imidazole-4-carboxamide from 5-amino-1-(5-phospho-D-ribosyl)imidazole-4-carboxamide (10-formyl THF route)
Step 1 of 1: Bifunctional purine biosynthesis protein PurH, gene purH (RB10113), UniProt Q7UKJ8, EC 2.1.2.3, 3.5.4.10
  (6R)-10-formyltetrahydrofolate + 5-amino-1-(5-phospho-beta-D-ribosyl)imidazole-4-carboxamide = 5-formamido-1-(5-phospho-D-ribosyl)imidazole-4-carboxamide + (6S)-5,6,7,8-tetrahydrofolate [RHEA:22192]
  IMP + H2O = 5-formamido-1-(5-phospho-D-ribosyl)imidazole-4-carboxamide [RHEA:18445]
  Evidence for the pathway: by sequence model

Sub-pathway: IMP from 5-formamido-1-(5-phospho-D-ribosyl)imidazole-4-carboxamide
Step 1 of 1: Bifunctional purine biosynthesis protein PurH, gene purH (RB10113), UniProt Q7UKJ8, EC 2.1.2.3, 3.5.4.10
  (6R)-10-formyltetrahydrofolate + 5-amino-1-(5-phospho-beta-D-ribosyl)imidazole-4-carboxamide = 5-formamido-1-(5-phospho-D-ribosyl)imidazole-4-carboxamide + (6S)-5,6,7,8-tetrahydrofolate [RHEA:22192]
  IMP + H2O = 5-formamido-1-(5-phospho-D-ribosyl)imidazole-4-carboxamide [RHEA:18445]
  Evidence for the pathway: by sequence model

Sub-pathway: N(1)-(5-phospho-D-ribosyl)glycinamide from 5-phospho-alpha-D-ribose 1-diphosphate
Step 2 of 2: Phosphoribosylamine--glycine ligase, gene purD (RB6616), UniProt Q7UPZ8, EC 6.3.4.13
  5-phospho-beta-D-ribosylamine + glycine + ATP = N(1)-(5-phospho-beta-D-ribosyl)glycinamide + ADP + phosphate + H(+) [RHEA:17453]
  Cofactors: Mg(2+), Mn(2+)
  Evidence for the pathway: by sequence model
